A compound

Properties:
  Formula: C48H76O18
  Exact mass: 940.5032
  Mol weight: 941.10

Classification:
  Phytochemical compounds > Terpenoids > Triterpenoids (C30) > Dammarenes
  Glycosides > O-glycosides > Saponins > Triterpenoid

The compound described above: Dehydrosoyasaponin I
KEGG compound C13837
Also called: DHS-I

Cross-references:
  CAS: 117210-14-7
  PubChem: 854082
  KNApSAcK: C00030105
  NIKKAJI: J510.066F
